L-isoleucine biosynthesis in Vibrio atlanticus (strain LGP32) (Vibrio splendidus (strain Mel32))

Class: Amino-acid biosynthesis

Sub-pathway: L-isoleucine from 2-oxobutanoate
Step 2 of 4: Ketol-acid reductoisomerase (NADP(+)), gene ilvC (VS_0061), UniProt B7VGL9, EC 1.1.1.86
  (2R)-2,3-dihydroxy-3-methylbutanoate + NADP(+) = (2S)-2-acetolactate + NADPH + H(+) [RHEA:22068]
  (2R,3R)-2,3-dihydroxy-3-methylpentanoate + NADP(+) = (S)-2-ethyl-2-hydroxy-3-oxobutanoate + NADPH + H(+) [RHEA:13493]
  Cofactors: Mg(2+)
  Function: Involved in the biosynthesis of branched-chain amino acids (BCAA). Catalyzes an alkyl-migration followed by a ketol-acid reduction of (S)-2-acetolactate (S2AL) to yield (R)-2,3-dihydroxy-isovalerate. In the isomerase reaction, S2AL is rearranged via a Mg-dependent methyl migration to produce 3-hydroxy-3-methyl-2-ketobutyrate (HMKB). In the reductase reaction, this 2-ketoacid undergoes a metal-dependent reduction by NADPH to yield (R)-2,3-dihydroxy-isovalerate.
  Evidence for the pathway: by sequence model
Step 3 of 4: Dihydroxy-acid dehydratase, gene ilvD (VS_3146), UniProt B7VMZ0, EC 4.2.1.9
  (2R)-2,3-dihydroxy-3-methylbutanoate => 3-methyl-2-oxobutanoate + H2O [RHEA:24809]
  (2R,3R)-2,3-dihydroxy-3-methylpentanoate => (S)-3-methyl-2-oxopentanoate + H2O [RHEA:27694]
  Cofactors: [2Fe-2S] cluster, Mg(2+)
  Evidence for the pathway: by sequence model
